# EPHB1 (EPH receptor B1)

Organism: Homo sapiens
Source: iPTMnet

Substrates (phosphorylation sites) (3):
- NRCAM (neuronal cell adhesion molecule): Y1276 (neXtProt); Y1276 (SIGNOR); PMID 24023801
- CASKIN1 (CASK interacting protein 1): Y296 (neXtProt); Y336 (neXtProt); PMID 23181695
- EPHB1 (EPH receptor B1): Y594 (HPRD); Y928 (HPRD); PMID 10669731, 17389395, 8798570
